3-dehydroquinate biosynthesis I

Organism: Escherichia coli K-12 MG1655
Source: EcoCyc 27.1

Reactions in order:
1. phosphoenolpyruvate + D-erythrose 4-phosphate + H2O => 3-deoxy-D-arabino-heptulosonate 7-phosphate + phosphate (EC 2.5.1.54; DAHPSYN-RXN)
   enzyme: 3-deoxy-7-phosphoheptulonate synthase, encoded by aroF (b2601); inhibited by 3-deoxy-D-arabino-heptulosonate 7-phosphate, L-tyrosine (competitive), phosphate (noncompetitive), phosphate; Km D-erythrose 4-phosphate 81.4 µM, phosphoenolpyruvate 9 µM, phosphoenolpyruvate 13 µM, D-erythrose 4-phosphate 96.5 µM, phosphoenolpyruvate 5.8 µM; kcat phosphoenolpyruvate 29.5 /s, phosphoenolpyruvate 32 /s, phosphoenolpyruvate 122 /s; evidence: experimental, PMID 6104668, 6146618, 9387
   enzyme: 3-deoxy-7-phosphoheptulonate synthase, encoded by aroH (b1704); activated by Fe2+; inhibited by L-tryptophan; Km D-erythrose 4-phosphate 76 µM; kcat phosphoenolpyruvate 20.6 /s; evidence: experimental, PMID 1677907, 4218228, 4939760, 2903857, 6167722, 1672127, 9398312
   enzyme: 3-deoxy-7-phosphoheptulonate synthase, encoded by aroG (b0754); cofactors: Fe2+; inhibited by 2-phospho-D-glycerate (competitive), L-dihydrophenylalanine, 3-methylphosphoenolpyruvate (competitive), 3-propylphosphoenolpyruvate (competitive), L-alanine, β-2-thienyl-D,L-Alanine, 2,3-diphospho-D-glycerate (competitive), L-phenylalanine (allosteric), L-phenylalanine, 2 (competitive); Km D-erythrose 4-phosphate 21 µM, D-erythrose 4-phosphate 86 µM, D-erythrose 4-phosphate 250 µM, D-erythrose 4-phosphate 900 µM, phosphoenolpyruvate 9 µM, phosphoenolpyruvate 35 µM, phosphoenolpyruvate 80 µM; kcat phosphoenolpyruvate 32 /s, phosphoenolpyruvate 62.3 /s, D-erythrose 4-phosphate 71 /s; evidence: experimental, PMID 6125934, 15837321, 12952, 26682, 27065204, 10988284, 9883883, 15378531. Note: The enzyme was initially isolated from the E. coli W mutant 83-24 [PMID 14850475, 13654249].  L-tryptophan and L-tyrosine also inhibit the enzymatic activity by ~20% at a concentration of 100 µM [PMID 27065204].
2. 3-deoxy-D-arabino-heptulosonate 7-phosphate => phosphate + 3-dehydroquinate (EC 4.2.3.4; 3-DEHYDROQUINATE-SYNTHASE-RXN)
   enzyme: 3-dehydroquinate synthase, encoded by aroB (b3389); cofactors: Zn2+, NAD+, Co2+; inhibited by a oxygen substituted quinate, DAHP-o-methyl glycoside, α-(2,6-anhydro-3-deoxy-D-arabino-heptulopyranosid)onate 7-phosphonate (competitive), α-(2,6-anhydro-3-deoxy-D-arabino-heptulopyranosid)onate 7-phosphate (competitive), β-(2,6-anhydro-3-deoxy-D-arabino-heptulopyranosid)onate 7-phosphate (competitive), NAD+, 3-deoxy-D-arabino-heptulosonate 7-phosphate (competitive); Km 3-deoxy-D-arabino-heptulosonate 7-phosphate 0.55 µM, 3-deoxy-D-arabino-heptulosonate 7-phosphate 0.6 µM, 3-deoxy-D-arabino-heptulosonate 7-phosphate 5.7 µM, 3-deoxy-D-arabino-heptulosonate 7-phosphate 33 µM; kcat 3-deoxy-D-arabino-heptulosonate 7-phosphate 16 /s, 3-deoxy-D-arabino-heptulosonate 7-phosphate 25000 /s; evidence: experimental, PMID 353051, 344312, 6386050, 793638, 3009224, 2514789

Genes (4): aroF, aroH, aroG, aroB

Identifier: PWY-6164
Pathway class: 3-Dehydroquinate Biosynthesis
Part of: chorismate biosynthesis I
Linked pathways: 3-dehydroquinate -> chorismate biosynthesis from 3-dehydroquinate; D-erythrose 4-phosphate -> pentose phosphate pathway (non-oxidative branch) I

Summary:
chorismate is an intermediate in the synthesis of three amino acids: L-phenylalanine, L-tyrosine and L-tryptophan. In addition it is a precursor of folic acid, ubiquinone, menaquinone, and enterochelin [PMID 4200844]. Chorismate is synthesized from 3-dehydroquinate, which can be synthesized in different pathways in different organisms.

This pathway describes the biosynthesis of 3-dehydroquinate, which is synthesized from the common central metabolism intermediate D-erythrose 4-phosphate in two steps. The pathway describes the first part of the chorismate pathway (see chorismate biosynthesis I) [PMID 16963634]. 

The first reaction in the pathway is catalyzed by three separate enzymes (isozymes), each of which is subject to feedback inhibition by one of the three amino acids that are synthesized from chorismate - L-phenylalanine, L-tyrosine and L-tryptophan. The enzyme subject to regulation by tryptophan (encoded by aroH) cannot be inhibited more than 60 percent, ensuring that sufficient enzymatic activity is present to permit synthesis of the other four metabolites synthesized from chorismate even in the presence of all three amino acids.
